nicotinate methyltransferase
KEGG ortholog K28302
Symbol: NaMT1
EC: 2.1.1.401

Reactions catalysed
  S-Adenosyl-L-methionine + Nicotinate <=> S-Adenosyl-L-homocysteine + Methyl nicotinate (R13500)

Pathways
  Tropane, piperidine and pyridine alkaloid biosynthesis (map00960)

Functional classification
  Enzymes > 2. Transferases > 2.1  Transferring one-carbon groups > 2.1.1  Methyltransferases > 2.1.1.401  nicotinate methyltransferase

Genes in model organisms
  Arabidopsis thaliana (thale cress): NAMT1

References
  Wu R et al. MeNA, Controlled by Reversible Methylation of Nicotinate, Is an NAD Precursor that Undergoes Long-Distance Transport in Arabidopsis. Mol Plant 11:1264-1277 (2018) doi:10.1016/j.molp.2018.07.003
